OR10B1P (Homo sapiens): relations recorded in Comparative Toxicogenomics Database

OR10B1P is affected by aristolochic acid A [PMID 33212167].